OLE1, stearoyl-CoA 9-desaturase (Saccharomyces cerevisiae S288c)

Lipid-related gene in the LIPID MAPS Proteome Database (LMP007518). Gene ID 852825. UniProt P21147.

Synonyms: MDM2
EC Number: 1.14.19.1
Catalytic Activity: Stearoyl-CoA + 2 ferrocytochrome b5 + O(2) + 2 H(+) = oleoyl-CoA + 2 ferricytochrome b5 + 2 H(2)O.
Cofactor: Name=Fe cation; Xref=ChEBI:CHEBI:24875;
Function: Utilizes O(2) and electrons from the reduced cytochrome b(5) domain to catalyze the insertion of a double bond into a spectrum of fatty acyl-CoA substrates
Function: Utilizes O(2) and electrons from the reduced cytochrome b(5) domain to catalyze the insertion of a double bond into a spectrum of fatty acyl-CoA substrates. {ECO:0000305}.
Similarity: Belongs to the fatty acid desaturase family
Similarity: Belongs to the fatty acid desaturase family. {ECO:0000305}.
Similarity: Contains 1 cytochrome b5 heme-binding domain
Similarity: Contains 1 cytochrome b5 heme-binding domain. {ECO:0000255 PROSITE-ProRule:PRU00279}.
Subcellular Location: Endoplasmic reticulum membrane {ECO:0000305}; Multi-pass membrane protein .
Subcellular Location: Endoplasmic reticulum membrane {ECO:0000305}; Multi-pass membrane protein {ECO:0000305}.
KEGG pathways: Biosynthesis of unsaturated fatty acids; Fatty acid metabolism
BioCyc pathways: oleate biosynthesis; palmitoleate biosynthesis
GO function: electron carrier activity (IGI); heme binding (IEA); iron ion binding (IEA); stearoyl-CoA 9-desaturase activity (IMP)
GO process: unsaturated fatty acid biosynthetic process (IMP)
GO component: integral component of endoplasmic reticulum membrane (IDA)
Domains: Acyl-CoA_deSatase_haem/ster-bd; Cytochrome b5, heme-binding site; Cytochrome b5-like heme/steroid binding domain; Fatty acid desaturase, type 1; Fatty acid desaturase, type 1, C-terminal; Fatty acid desaturase, type 1, core